Possible Homo sapiens genes, matched automatically to the figure's text: C2, FH, TH, MAL, CS, IDH2, CIT, FAS, IDH1, VASP

Caption: UCP2 promoting tumorigenesis. Scheme of major cancer cell pathways including glycolysis, glutaminolysis, and oxidative phosphorylation, emphasizing synthesis and utilization of NADH/NAD+ and NADPH/NADP+ together with UCP2-promoted glutaminolysis. The latter occurs probably by UCP2-mediated enhancement of the aspartate efflux from the matrix, leading to suppression of glycolytic influx to the Krebs cycle by export of malate, oxaloacetae (not shown), or aspartate from the matrix. Major metabolic fluxes and their absence (fading symbols and arrows) or decrease (smaller symbols and thinner arrows) are depicted. In cancer cells, a Krebs cycle segment is largely unused that includes aconitase (“ACO”) and isocitrate dehydrogenase 3 (“IDH3”), consequently supplying less NADH for mitochondrial complex I (“CI”) of the respiratory chain (“CIII,”“CIV”), which includes also succinate dehydrogenase (“CII SDH”) of the Krebs cycle. Glutaminolytic pathway (purple arrows) supplies 2-oxoglutarate (2OG) for 2OG dehydrogenase (“2OGDH”), thus allowing pyruvate to be metabolized by mitochondria, besides for intensive lactate production. Pyruvate dehydrogenase (“PDH”) is nearly often completely inhibited by phosphorylation in cancer. Dependent on metabolic shuttles, malate (“MAL”) is either imported into the matrix or exported out. The malate export or diversion from the Krebs cycle allows malic enzyme (“ME”) reaction producing NADPH. The malate diversion efficiently leads to a lower NADH production by malate dehydrogenase (“MDH”). At sufficient Δp created by the respiratory chain proton pumping, also transhydrogenase (“TH”) synthesizes NADPH at the expense of NADH. Glutamate dehydrogenase (“GDH”) reaction, which also produces NADPH, is largely inhibited in glutaminolytic cancer cells by GTP. ACL, ATP citrate lyase; ASCT, neutral amino acid exchanger; ASP, aspartate; Cit C, mitochondrial citrate carrier; CS, citrate synthase; FH, fumarate hydratase; FASN, fatty acid synthetase; Gln C, mitochondrial glutamine carrier; GLUT, glucose transporter; MAC, mitochondrial malate aspartate carrier; MCT4, lactate transporter; OAA, oxaloacetate; OGC, oxoglutarate carrier; Pyr C, mitochondrial pyruvate carrier; S-CoA, succinyl coenzyme A; SN2, glutamine transporter. Scheme was drawn according to Refs. () and ().
Paper: Mitochondrial Uncoupling Proteins: Subtle Regulators of Cellular Redox SignalingReviewing Editors: Jerzy Beltowski, Joseph Burgoyne, Gabor Csanyi, Sergey Dikalov, Frank Krause, Anibal Vercesi, and Jeremy Ward . Petr Ježek, et al. Antioxid Redox Signal. 2018 Sep 1;29(7):667-714. PMC6071544, FIG. 16.
Pathway figure: Mitochondrial Uncoupling Proteins: Subtle Regulators of Cellular Redox SignalingReviewing Editors: Jerzy Beltowski, Joseph Burgoyne, Gabor Csanyi, Sergey Dikalov, Frank Krause, Anibal Vercesi, and Jeremy Ward
